A drug

## Properties
- Formula: C12H9N3O
- Exact mass: 211.0746
- Mol weight: 211.22

## Efficacy
- Cardiotonic, Phosphodiesterase 3 inhibitor

## Targets
- PDE3

## Pathways of the targets
- Purine metabolism (hsa00230)
- cGMP-PKG signaling pathway (hsa04022)
- cAMP signaling pathway (hsa04024)
- Apelin signaling pathway (hsa04371)

## Metabolism
- Enzyme: UGT

## Class
- Cardiovascular agent
- DG01703  Cardiotonic
- DG01757  Amrinone type cardiotonic
- DG01507  Phosphodiesterase III inhibitor
- DG01757  Amrinone type cardiotonic
- Metabolizing enzyme substrate
- DG02924  UGT substrate

The drug described above: Milrinone (JAN/USP/INN)
KEGG drug D00417
Also called: Milrila (TN)

## Classification
- Anatomical Therapeutic Chemical (ATC) classification > C CARDIOVASCULAR SYSTEM > C01 CARDIAC THERAPY > C01C CARDIAC STIMULANTS EXCL. CARDIAC GLYCOSIDES > C01CE Phosphodiesterase inhibitors > C01CE02 Milrinone
- Therapeutic category of drugs in Japan > 2  Agents affecting individual organs > 21  Cardiovascular agents > 211  Cardiotonics > 2119  Others
- Drug groups > Cardiovascular agent > DG01703  Cardiotonic > DG01757  Amrinone type cardiotonic > DG00229  Milrinone
- Drug groups > Cardiovascular agent > DG01507  Phosphodiesterase III inhibitor > DG01757  Amrinone type cardiotonic > DG00229  Milrinone
- Drug groups > Metabolizing enzyme substrate > DG02924  UGT substrate > DG00229  Milrinone
- Target-based classification of drugs > Enzymes > Hydrolases (EC3) > Phosphodiesterases > PDE3
- Drug metabolizing enzymes and transporters [br08309.html] > Drug metabolizing enzymes

## Comment
- Amrinone derivative
- Same as: C07224
- Therapeutic category: 2119
- ATC code: C01CE02
- Chemical structure group: DG00229
- Product (DG00229): D00417<JP> D02085<US>

## Cross-references
- CAS: 78415-72-2
- PubChem: 7847483
- PDB-CCD: MIL[PDBj]
- LigandBox: D00417
- NIKKAJI: J23.655A
